methoxyamine
Homo sapiens, Comparative Toxicogenomics Database, MeSH C005214

Interactions in context:
- methoxyamine promotes the reaction [MPG protein results in increased susceptibility to Methyl Methanesulfonate] (PMID 15299078)
- methoxyamine promotes the reaction [MPG protein results in increased susceptibility to Temozolomide] (PMID 15299078)
- MPG protein promotes the reaction [methoxyamine results in increased susceptibility to Temozolomide] (PMID 21377995)
- POLB protein inhibits the reaction [MPG protein promotes the reaction [methoxyamine results in increased susceptibility to Temozolomide]] (PMID 21377995)
